Organism: Mus musculus
Source: miRTarBase
Content: experimentally tested microRNA to target interactions; genes are those of the organism named

Weak evidence from HITS-CLIP, PMID 21258322 (10):
- Zfp113 (zinc finger protein 113)
- Rhpn2 (rhophilin, Rho GTPase binding protein 2)
- Gmeb1 (glucocorticoid modulatory element binding protein 1)
- Ccdc148 (coiled-coil domain containing 148)
- Comt (catechol-O-methyltransferase)
- Ing5 (inhibitor of growth family, member 5)
- Gas2l3 (growth arrest-specific 2 like 3)
- Zfhx3 (zinc finger homeobox 3)
- Edem3 (ER degradation enhancer, mannosidase alpha-like 3)
- Spta1 (spectrin alpha, erythrocytic 1)

Weak evidence from HITS-CLIP, PMID 23142080 (15):
Trio Ubl3 Wac Pcdhb5 Ncf2 Marcks Foxo1 Trim44 Rnf168 Zic2 Gli3 Zfp322a Ago1 Ncor1 Inhba

Weak evidence from HITS-CLIP, PMID 25083871 (51):
- A130010J15Rik (RIKEN cDNA A130010J15 gene)
- Actr10 (ARP10 actin-related protein 10)
- Ankrd17 (ankyrin repeat domain 17)
- Ankrd52 (ankyrin repeat domain 52)
- Atf7 (activating transcription factor 7)
- Atp2b1 (ATPase, Ca++ transporting, plasma membrane 1)
- Ca5b (carbonic anhydrase 5B)
- Chmp5 (charged multivesicular body protein 5)
- Cops2 (COP9 signalosome subunit 2)
- Creb5 (cAMP responsive element binding protein 5)
- Cyth1 (cytohesin 1)
- Decr1 (2,4-dienoyl CoA reductase 1, mitochondrial)
- Gata6 (GATA binding protein 6)
- Gpkow (G patch domain and KOW motifs)
- Gprasp3 (G protein-coupled receptor associated sorting protein family member 3)
- Ildr2 (immunoglobulin-like domain containing receptor 2)
- Jdp2 (Jun dimerization protein 2)
- Klf8 (Kruppel-like transcription factor 8)
- Klhl24 (kelch-like 24)
- Mbd4 (methyl-CpG binding domain protein 4)
- Mkrn2os (makorin, ring finger protein 2, opposite strand)
- Mmachc (methylmalonic aciduria cblC type, with homocystinuria)
- Nedd4l (neural precursor cell expressed, developmentally down-regulated gene 4-like)
- Nhsl1 (NHS like 1)
- Oacyl (O-acyltransferase like)
- Padi2 (peptidyl arginine deiminase, type II)
- Paqr8 (progestin and adipoQ receptor family member VIII)
- Pdxp (pyridoxal (pyridoxine, vitamin B6) phosphatase)
- Plaur (plasminogen activator, urokinase receptor)
- Plce1 (phospholipase C, epsilon 1)
- Ppip5k1 (diphosphoinositol pentakisphosphate kinase 1)
- Ppp1r1c (protein phosphatase 1, regulatory inhibitor subunit 1C)
- Ppp2r3c (protein phosphatase 2, regulatory subunit B'', gamma)
- Rad51d (RAD51 paralog D)
- Rc3h2 (ring finger and CCCH-type zinc finger domains 2)
- Sec23ip (Sec23 interacting protein)
- Slc1a7 (solute carrier family 1 (glutamate transporter), member 7)
- Slc35d2 (solute carrier family 35, member D2)
- Slc7a11 (solute carrier family 7 (cationic amino acid transporter, y+ system), member 11)
- Snhg11 (small nucleolar RNA host gene 11)
- Steap3 (STEAP family member 3)
- Stk32a (serine/threonine kinase 32A)
- T2 (brachyury 2)
- Tmem167 (transmembrane protein 167)
- Tox3 (TOX high mobility group box family member 3)
- Ube2j2 (ubiquitin-conjugating enzyme E2J 2)
- Wdr5 (WD repeat domain 5)
- Wwp1 (WW domain containing E3 ubiquitin protein ligase 1)
- Ybey (ybeY metallopeptidase)
- Zbtb44 (zinc finger and BTB domain containing 44)
- Zfp872 (zinc finger protein 872)

microRNA: mmu-miR-1264-3p
